Reaction: 3 Hydroxyhexadecanoic acid [side 1] = 3 Hydroxyhexadecanoic acid [side 2]
Mass and charge balanced. Transport between compartments.
Compounds:
- 3 Hydroxyhexadecanoic acid (MNXM1092443; biggM:R_3hhdca)

The same reaction in each source database:
- BiGG: 3 Hydroxyhexadecanoic acid [model boundary] = 3 Hydroxyhexadecanoic acid [extracellular]
- BiGG: 3 Hydroxyhexadecanoic acid [extracellular] = 3 Hydroxyhexadecanoic acid [periplasm]
- BiGG: 3 Hydroxyhexadecanoic acid [cytosol] = 3 Hydroxyhexadecanoic acid [periplasm]

Names: R 3 Hydroxyhexadecanoic acid exchange; R 3 Hydroxy acid transport diffusion C160 extracellularperiplasm; R 3 Hydroxy acid transport diffusion C160 periplasm

Source identifiers: BiGG EX_R_3hhdca_e, BiGG RHA160tex, BiGG RHA160tpp
MetaNetX MNXR156646
